A compound

## Properties
  Formula: C19H22O2
  Exact mass: 282.162
  Mol weight: 282.3768

The compound described above: 3-Hydroxy-1-methylestra-1,3,5(10),6-tetraen-17-one
KEGG compound C15308
Also called: 1-Methyl-6-dehydroestrone

## Cross-references
  PubChem: 17396305
  ChEBI: 79810
  NIKKAJI: J109.817I
